Pathway figure: Putative carotenoid biosynthetic pathway in the orange petals of calendula
Paper: Carotenoid Isomerase Is Key Determinant of Petal Color of Calendula officinalis. Sanae Kishimoto, et al. J Biol Chem. 2012 Jan 2;287(1):276-285. PMC3249078, FIGURE 6
Candidate Homo sapiens genes, from OCR of the figure and alias matching: SLC26A4

Caption: Putative carotenoid biosynthetic pathway in the orange petals of calendula. PSY, phytoene synthase; PDS, phytoene desaturase; Z-ISO, 15-cis-ζ-carotene isomerase; ZDS, ζ-carotene desaturase; CRTISO, carotenoid isomerase; LCYB, lycopene β-cyclase; LCYE, lycopene ϵ-cyclase; CHYB, β-ring hydroxylase; CHYE, ϵ-ring hydroxylase; MEP, 2-C-methyl-d-erythritol-2,4-cyclodisphosphate; GGPP, geranylgeranyl diphosphate.
